Ortholog: 3-oxoacyl-[acyl-carrier-protein] synthase III
KEGG ortholog K00648
Symbol: fabH
EC: 2.3.1.180

Reactions catalysed:
  Acetyl-CoA + Malonyl-[acyl-carrier protein] <=> Acetoacetyl-[acp] + CoA + CO2 (R10707)

Pathways:
  Fatty acid biosynthesis (map00061)
  Metabolic pathways (map01100)
  Fatty acid metabolism (map01212)

Modules:
  Fatty acid biosynthesis, initiation (M00082)

Functional classification:
  KEGG Orthology (KO) > Brite Hierarchies > Protein families: metabolism > Lipid biosynthesis proteins
  Enzymes > 2. Transferases > 2.3  Acyltransferases > 2.3.1  Transferring groups other than aminoacyl groups > 2.3.1.180  beta-ketoacyl-[acyl-carrier-protein] synthase III
  Lipid biosynthesis proteins > Fatty acid synthase > Component type

Genes in model organisms:
  Arabidopsis thaliana (thale cress): KAS_III
  Escherichia coli K-12 MG1655: fabH
  Bacillus subtilis subsp. subtilis 168: fabHB, fabHA
  Oryza sativa japonica (Japanese rice): 4337178
  Pseudomonas aeruginosa PAO1: fabH2
  Synechocystis sp. PCC 6803: fabH

Cross-references:
  COG: COG0332
  GO: 0033818

References:
  Tsay JT et al. Isolation and characterization of the beta-ketoacyl-acyl carrier protein synthase III gene (fabH) from Escherichia coli K-12. J Biol Chem 267:6807-14 (1992) PMID:1551888
